Pathway: serotonin biosynthesis
Organism: Homo sapiens (Human)

Class: Aromatic compound metabolism

Sub-pathway: serotonin from L-tryptophan
Step 1 of 2: Tryptophan 5-hydroxylase 1, gene TPH1, UniProt P17752, EC 1.14.16.4
  (6R)-L-erythro-5,6,7,8-tetrahydrobiopterin + L-tryptophan + O2 = 5-hydroxy-L-tryptophan + (4aS,6R)-4a-hydroxy-L-erythro-5,6,7,8-tetrahydrobiopterin [RHEA:16709]
  Cofactors: Fe(2+)
  Function: Oxidizes L-tryptophan to 5-hydroxy-l-tryptophan in the rate-determining step of serotonin biosynthesis.
  Evidence for the pathway: by similarity
Step 1 of 2: Tryptophan 5-hydroxylase 2, gene TPH2, UniProt Q8IWU9, EC 1.14.16.4
  (6R)-L-erythro-5,6,7,8-tetrahydrobiopterin + L-tryptophan + O2 = 5-hydroxy-L-tryptophan + (4aS,6R)-4a-hydroxy-L-erythro-5,6,7,8-tetrahydrobiopterin [RHEA:16709] PMID:17905754, PMID:19319927, PMID:37608910
  Cofactors: Fe(2+)
  Function: Neuron-specific enzyme that catalyzes the conversion of L-tryptophan into 5-hydroxy-L-tryptophan, the rate-limiting step in serotonin production, using Fe(2+) as cofactor and molecular oxygen and tetrahydrobiopterin (BH4) as cosubstrates (PubMed:17905754, PubMed:19319927, PubMed:37608910). Plays a crucial role in regulating mood, anxiety and sleep (By similarity).
